EC 2.7.11.11: cAMP-dependent protein kinase (BRENDA) (part 6 of 9)
Post-translational modification in Bos taurus: phosphoprotein (phosphate groups at Thr196 and Ser337) [Shoji 1981]; proteolytic modification (regulatory subunits of the PKA holoenzyme, but not the catalytic subunits, suffer proteolysis, selectively in a calpain-dependent fashion, upon exposure of bovine heart mitochondria to digitonin, Ca2+, and a myriad of electron transport inhibitors. Attenuation of proteolysis in the presence of calpain inhibitor I. The C subunit is inactivated by Zn2+-metalloprotease-mediated proteolysis) [Shell 2012]; proteolytic modification (the cAMP-dependent protein kinase is a serine/threonine kinase that exists as an inactive tetrameric holoenzyme consisting of two regulatory subunits and two catalytic subunits. It is activated by digestion of the regulatory subunits through calpain releasing the active catalytic ssubunits) [Shell 2013]
Variants in Bos taurus: I204A (site-directed mutagenesis, subunit RIalpha residue mutation, slightly impaired activation of subunit C, mutant show a slightly lower melting temperature compared to the wild-type subunit RIalpha) [Vigil 2006]; L203A (site-directed mutagenesis, subunit RIalpha residue mutation, slightly impaired activation of subunit C, mutant show a slightly lower melting temperature compared to the wild-type subunit RIalpha) [Vigil 2006]; R241A (site-directed mutagenesis, subunit RIalpha residue mutation, slightly impaired activation of subunit C, mutant show a slightly lower melting temperature compared to the wild-type subunit RIalpha) [Vigil 2006]; Y229A (site-directed mutagenesis, subunit RIalpha residue mutation, slightly impaired activation of subunit C, mutant show a slightly lower melting temperature compared to the wild-type subunit RIalpha) [Vigil 2006]; D170A (site-directed mutagenesis of the regulatory subunit RIalpha, the mutation selectively reduces the negative cooperativity between the cAMP- and C-recognition sites, i.e. the KD for the regulatory-catalytic subunit complex in the presence of cAMP is reduced by more than 12fold, without significantly compromising the high affinity of the regulatory subunit for both binding partners, conformational shifts upon mutation, and physiological implications of the dual functionality of the D170A mutant, overview) [Abu-Abed 2007]; C199A (the mutant of the catalytic alpha-subunit in the holoenzyme leads to insensitivity towards H2O2) [de Pina 2008]; generation of a construct RIalpha-(98-381) subunit comprising both cyclic nucleotide binding domains, in the presence and absence of cAMP, mapping the effects of cAMP binding at single residue resolution, NMR study, overview [Byeon 2010]
Subunits in Bos taurus: MW of the catalytic subunit determined by amino acid sequence is 40580 Da [Shoji 1981]; substrates have differential effects on type I and type II PKA holoenzyme dissociation, X-ray scattering measurements, overview [Vigil 2004]; structure of residues 1-91 of the regulatory subunit [Wu 2004]; determination of cAMP binding and interaction structures of subunits C and RIalpha, overview [Vigil 2006]; the regulatory subunit of PKA inhibits its kinase activity by shielding the catalytic subunit from physiological substrates, interdependence between the Asp170 relay site and the regulatory-catalytic subunit interaction interface [Abu-Abed 2007]; dimer (beta2, the cAMP-dependent protein kinase is a serine/threonine kinase that exists as an inactive tetrameric holoenzyme consisting of two regulatory subunits and two catalytic subunits. It is activated by digestion of the regulatory subunits through calpain releasing the active catalytic ssubunits) [Shell 2013]; tetramer (alpha2beta2, the cAMP-dependent protein kinase is a serine/threonine kinase that exists as an inactive tetrameric holoenzyme consisting of two regulatory subunits and two catalytic subunits. It is activated by digestion of the regulatory subunits through calpain) [Shell 2013]
Molecular weight in Bos taurus: amino acid sequence of the catalytic subunit [Shoji 1983]
pH optimum in Bos taurus: 7.5 (assay at) [Bain 2003]; 7.6 (assay at) [Horner 2005]; 7.4 (assay at) [Tian 2004, Shell 2012]; 7.2 (assay at) [Byeon 2010]
Temperature optimum in Bos taurus: 21 °C (assay at room temperature) [Bain 2003]; 30 °C (assay at) [Horner 2005, Tian 2004]; 37 °C (assay at) [Shell 2012]; 25 °C (assay at) [Byeon 2010]
Crystal structure in Bos taurus: crystal structures of catalytic subunit of cAMP-dependent protein kinase in complex with isoquinolinesulfonyl protein kinase inhibitors 1-(5-isoquinolinesulfonyl)-2-methylpiperazine, N-[2-(methylamino)ethyl]-5-isoquinolinesulfonamide and N-[2-(p-bromocinnamylamino)ethyl]-5-isoquinolinesulfonamide [Engh 1996]; crystal structure of the protein kinase catalytic subunit with staurosporine bound to the adenosine pocket [Prade 1997]; purified recombinant regulatory subunit deletion mutant RIalpha bound to cAMP analogue ligands (Rp)-cAMPS or (Sp)-cAMPS resulting in (Rp)-RIalpha and (Sp)-RIalpha, hanging drop vapour diffusion method, mixing of 0.002ml protein solution containing 12 mg/ml protein in 50 mM MES, pH 7.5, 0.2 M NaCl, 2 mM EDTA, 2 mM EGTA, and 10 mM DTT, with 0.002 ml reservoir solution containing 1.0 M ammonium sulfate, 12.5% glycerol, 10 mM DTT, 0.1 M sodium acetate, pH 5.5, 22.5°C, 1 week, X-ray diffraction structure determination and analysis at 2.3-2.4 A resolution [Wu 2004]
Cloning in Bos taurus: isolation of a full-length cDNA clone coding for Cbeta2 isoform of the bovine C-subunit [Wiemann 1992]; distinct expression of catalytic subunit C, regulatory subunit RIalpha, and regulatory subunit RIIbeta in Escherichia coli strain 222 [Vigil 2004]; expression of regulatory subunit deletion mutant RIalpha comprising residues 1-91 [Wu 2004]; expression of wild-type and mutant subunit RIalpha residues 91-244 constructs, containing the minimal motifs for cAMP-dependent tight binding of subunit C, in Escherichia coli strain BL21(DE3) [Vigil 2006]; expressed in HeLa cells [De Rasmo 2008]
Purification in Bos taurus: recombinant regulatory subunit deletion mutant RIalpha by affinity chromatography, elution with cGMP, and dialysis [Wu 2004]; recombinant wild-type and mutant subunit RIalpha residues 91-244 construct dimers from Escherichia coli strain BL21(DE3) by cAMP affinity chromatography, dialysis, and gel filtration [Vigil 2006]
Renaturation in Bos taurus: recombinant catalytic subunit C, regulatory subunit RIalpha, and regulatory subunit RIIbeta from Escherichia coli strain 222 by cAMP-affinity chromatography, gel filtration, and dialysis [Vigil 2004]
Names used in Bos taurus: cAMP-dependent protein kinase, alpha-catalytic subunit [Bramson 1982, Engh 1996, Prade 1997, Shoji 1983, Shoji 1981]; cAMP-dependent protein kinase, beta-2-catalytic subunit [Wiemann 1992]; cAMP-dependent protein kinase, beta-1 catalytic subunit [Showers 1986]; PKA [Bain 2003, Wu 2004, Horner 2005, Tian 2004, Zentella de Pina 2007, Abu-Abed 2007, Komalavilas 2008, De Rasmo 2008, de Pina 2008, Grueb 2008, Shell 2012, Shell 2013, Byeon 2010]; protein kinase A [Vigil 2004, Abu-Abed 2007, Komalavilas 2008, de Pina 2008, Grueb 2008, Byeon 2010]; type I PKA [Vigil 2004, Vigil 2006]; type II PKA [Vigil 2004]; type I protein kinase A [Viste 2005, Vigil 2006]; type II protein kinase A [Viste 2005]; cAMP-dependent protein kinase A [Zentella de Pina 2007]; cPKA (catalytic subunit of cAMP-dependent protein kinase) [De Rasmo 2008]; type IIbeta cyclic AMP-dependent protein kinase [de Pina 2008]

Protein in Mytilus galloprovincialis: bivalve mollusk, mussel [Diaz-Enrich 2003]; bivalve mollusk, sea mussel, 2 isozymes PKAmyt1 and PKAmyt2 [Bardales 2004]; studied in [Bejar 2006, Bardales 2008]; two isozymes PKAmyt1 and PKAmyt2 [Bardales 2011]
Natural substrates and products in Mytilus galloprovincialis: ATP + actin -> ADP + phosphorylated actin (low activity) [Bejar 2006]; ATP + catchin -> ADP + phosphorylated catchin (low activity) [Bejar 2006]; ATP + paramyosin -> ADP + phosphorylated paramyosin (low activity) [Bejar 2006]; ATP + twitchin -> ADP + phosphorylated twitchin [Bejar 2006]; PKA plays a crucial role in the release of the catch state of molluskan muscles, mechanism, overview [Bejar 2006]
Substrates and products in Mytilus galloprovincialis: ATP + Kemptide -> ADP + Kemptide phosphate (activity of the catalytic subunit C) [Diaz-Enrich 2003, Bardales 2004]; ATP + kemptide -> ADP + phospho-kemptide [Bejar 2006]; ATP + twitchin -> ADP + phosphorylated twitchin (a high molecular mass protein associated with thick filaments, high activity) [Bejar 2006]; no activity with myosin heavy chain and tropomyosin [Bejar 2006]; ATP + Kemptide -> ADP + Kemptide phosphate [Bardales 2008]
Cofactors in Mytilus galloprovincialis: ATP [Diaz-Enrich 2003, Bardales 2004, Bejar 2006, Bardales 2008]; cAMP (dependent) [Bardales 2008]
Metals and ions in Mytilus galloprovincialis: Mg2+ [Diaz-Enrich 2003, Bardales 2004]
Activators (+) in Mytilus galloprovincialis: cAMP (dependent on) [Diaz-Enrich 2003]; cAMP (activates isozymes PKAmyt1 and PKAmyt2) [Bardales 2004]; cGMP (activates isozymes PKAmyt1 and PKAmyt2) [Bardales 2004]; isozyme PKAmyt1 shows 2- and 3.5fold higher affinity for cAMP and cGMP, respectively, than PKAmyt2 [Bardales 2004]
Inhibitors (-) in Mytilus galloprovincialis: inhibitor peptide PKI5-24 (inhibits the catalytic subunit) [Bejar 2006]; the two isoforms of the regulatory subunit inhibit the catalytic subunit [Bejar 2006]; PKI(5-24) [Bardales 2008]
KM in Mytilus galloprovincialis: kinetics, thermodynamics, isozymes PKAmyt1 and PKAmyt2 [Bardales 2004]; 0.0125 mM for Kemptide (C-subunit isoform C5, in 50 mM Tris-HCl (pH 7.0), 1 mM dithiothreitol, 5 mM MgCl2, 0.2 mM ATP, at 25°C) [Bardales 2008]; 0.0125 mM for Kemptide (C-subunit isoform C6, in 50 mM Tris-HCl (pH 7.0), 1 mM dithiothreitol, 5 mM MgCl2, 0.2 mM ATP, at 25°C) [Bardales 2008]; 0.0147 mM for Kemptide (C-subunit isoform C3, in 50 mM Tris-HCl (pH 7.0), 1 mM dithiothreitol, 5 mM MgCl2, 0.2 mM ATP, at 25°C) [Bardales 2008]; 0.0158 mM for Kemptide (C-subunit isoform C1, in 50 mM Tris-HCl (pH 7.0), 1 mM dithiothreitol, 5 mM MgCl2, 0.2 mM ATP, at 25°C) [Bardales 2008]; 0.0186 mM for Kemptide (C-subunit isoform C4, in 50 mM Tris-HCl (pH 7.0), 1 mM dithiothreitol, 5 mM MgCl2, 0.2 mM ATP, at 25°C) [Bardales 2008]; 0.0247 mM for Kemptide (C-subunit isoform C2, in 50 mM Tris-HCl (pH 7.0), 1 mM dithiothreitol, 5 mM MgCl2, 0.2 mM ATP, at 25°C) [Bardales 2008]
Function in Mytilus galloprovincialis: physiological function (PKAmyt2 isozyme might mediate the effects of cAMP on the ciliary beat frequency) [Bardales 2011]
Localisation in Mytilus galloprovincialis: cilium (isozyme PKAmyt2 is the only isoform detected in the cilia of gill filaments) [Bardales 2011]; cytoplasm (isozyme PKAmyt1) [Bardales 2011]
Source tissue in Mytilus galloprovincialis: mantle [Bardales 2004]; posterior adductor muscle [Bardales 2004, Bejar 2006]; mantle (contains PKA C-subunit isoforms C4, C5, and C6) [Bardales 2008]; muscle (posterior adductor muscle, contains PKA C-subunit isoforms C1, C2, and C3) [Bardales 2008]; digestive gland (isozyme PKAmyt1 is the main isoform in the digestive tract) [Bardales 2011]; gill filament (only isoform PKAmyt1 is detected in the cytoplasm of the lateral, frontolateral and frontal ciliated cells of the frontal face, and the cytoplasm of the non-ciliated cells and the mucous cells of the abfrontal face. Conversely, only the PKAmyt2 isozyme occurs in the cilia of lateral, frontolateral and frontal cells) [Bardales 2011]; hemocyte [Bardales 2011]; hemolymph vessel (containing numerous hemocytes) [Bardales 2011]; labial palp (isozymes PKAmyt1 and PKAmyt2, subunit Rmyt1 is slightly expressed in the cytoplasm of the columnar epithelial cells of the plicated face, whereas subunit Rmyt2 is highly expressed in the cilia) [Bardales 2011]; molluscan catch muscle (isoform PKAmyt1 is uniformly distributed along the muscle fibers of either ABRM or PAM, whereas isoform PKAmyt2 is localized only in the periphery of the muscle fibers of ABRM and PAM) [Bardales 2011]; differential distribution of cAMP-dependent protein kinase isoforms in various tissues of the bivalve mollusc, Rmyt1 is uniformly distributed in the cytoplasm of most cell types, whereas Rmyt2 is localized only in the cell periphery and associated with certain cellular structures, such as the cilia of labial palps and gill filaments, overview. Only Rmyt2 is found in the subepithelial connective tissue and the periphery of the vacuolated cells [Bardales 2011]; mucous gland [Bardales 2011]
Subunits in Mytilus galloprovincialis: dimer (2 * 54000, (Rmyt1)2, nonreducing SDS-PAGE) [Diaz-Enrich 2003]; monomer (1 * 54000, Rmyt2, reducing or nonreducing SDS-PAGE, 1 * 54000, Rmyt1, reducing SDS-PAGE) [Diaz-Enrich 2003]; 2 isoforms of regulatory subunit termed Rmyt1, type 1, and Rmyt2, one form of catalytic subunit C, peptide mapping of Rmyt1 [Diaz-Enrich 2003]; isozymes PKAmyt1 and PKAmyt2 contain regulatory subunits Rmyt1 and Rmyt2, respectively [Bardales 2004]; monomer (1 * 40000, catalytic subunit, SDS-PAGE) [Bejar 2006]; tetramer [Bardales 2008]; two PKA isoforms that differ at their regulatory subunit, namely, Rmyt1 or Rmyt2< [Bardales 2011]
Molecular weight in Mytilus galloprovincialis: 54000 Da (1 * 54000, Rmyt2, reducing or nonreducing SDS-PAGE, 1 * 54000, Rmyt1, reducing SDS-PAGE) [Diaz-Enrich 2003]; 54000 Da (2 * 54000, (Rmyt1)2, nonreducing SDS-PAGE) [Diaz-Enrich 2003]; 37700 Da (catalytic subunit, gel filtration) [Bejar 2006]; 40000 Da (1 * 40000, catalytic subunit, SDS-PAGE) [Bejar 2006]; 41300 Da (C-subunit isoform C4, estimated by SDS-PAGE) [Bardales 2008]; 41900 Da (C-subunit isoform C1, estimated by SDS-PAGE) [Bardales 2008]; 42800 Da (C-subunit isoform C3, estimated by SDS-PAGE) [Bardales 2008]; 42800 Da (C-subunit isoform C5, estimated by SDS-PAGE) [Bardales 2008]; 43400 Da (C-subunit isoform C2, estimated by SDS-PAGE) [Bardales 2008]; 44500 Da (C-subunit isoform C6, estimated by SDS-PAGE) [Bardales 2008]
pH optimum in Mytilus galloprovincialis: 7 (assay at) [Diaz-Enrich 2003, Bardales 2004]
Temperature optimum in Mytilus galloprovincialis: 22 °C (assay at room temperature) [Diaz-Enrich 2003]; 40 °C [Bardales 2004]
Temperature range in Mytilus galloprovincialis: 10-40 °C (isozyme PKAmyt1 shows a linear Arrhenius plot, while PKAmyt2 shows a break in Arrhenius plot at 15°C being much more temperature-sensitive above 15°C compared to isozyme PKAmyt1) [Bardales 2004]
pI in Mytilus galloprovincialis: 4.7 (regulatory subunit Rmyt2, isoelectric focusing) [Diaz-Enrich 2003]; 5 (regulatory subunit Rmyt1, isoelectric focusing) [Diaz-Enrich 2003]
Purification in Mytilus galloprovincialis: purification of the type 1 regulatory subunit Rmyt1 from mussel by DEAE ion exchange and immunoaffinity chromatography, the latter based on antibodies and cGMP-agarose, and gel filtration [Diaz-Enrich 2003]; partial purification of 2 isozymes PKAmyt1 and PKAmyt2 from posterior aductor muscle and mantle tissue by 2 steps of ionexchange chromatography, ammonium sulfate precipitation, and immunoaffinity chromatography [Bardales 2004]; native enzyme from posterior adductor muscle by anion exchange chromatography, ultrafiltration, and gel filtration [Bejar 2006]; DEAE-cellulose chromatography and Mono-S column chromatography [Bardales 2008]
Names used in Mytilus galloprovincialis: PKA [Diaz-Enrich 2003, Bardales 2004, Bejar 2006, Bardales 2008]; cAMP-dependent protein kinase catalytic subunit (C-subunit) [Bardales 2008]

Protein in Saccharomyces cerevisiae: TPK3 (P05986) [Fearon 1992, Vandenbol 1994]; TPK3 (P05986), TPK1 (P06244), TPK2 (P06245) [Toda 1987]; TPK1 (P06244) [Cannon 1987, Lisziewicz 1987]; TPK2 (P06245) [Ohno 1987, Bussey 1997]; studied in [Budovskaya 2005, Van de Velde 2008, Bond 2008, Mizunuma 2013, Gancedo 2015]; several strains, overview [Deminoff 2006]
Reaction and mechanism in Saccharomyces cerevisiae: ATP + a [protein]-(L-serine/L-threonine) = ADP + a [protein]-(L-serine/L-threonine) phosphate (conserved residues K336 and H338 are important for catalytic activity, R324 is important in substrate binding) [Deminoff 2006]
Natural substrates and products in Saccharomyces cerevisiae: ATP + autophagy-related protein kinase Atg1 -> ADP + phosphorylated autophagy-related protein kinase Atg1 (initiating the degradative pathway, PKA regulates the association of Atg1 with the preautophagosomal structure PAS, overview) [Budovskaya 2005]; ATP + Dot6 -> ADP + phosphorylated Dot6 (a protein implicated in telomere function) [Deminoff 2006]; ATP + [Whi3 cell cycle regulator protein] -> ADP + [Whi3 cell cycle regulator phosphoprotein] (phosphorylation of Ser568 leads to inhibition of Whi3) [Mizunuma 2013]; ATP + a protein -> ADP + phosphorylated protein [Gancedo 2015]
Substrates and products in Saccharomyces cerevisiae: ATP + autophagy-related protein kinase Atg1 -> ADP + phosphorylated autophagy-related protein kinase Atg1 (phosphorylation at Ser508 and Ser515) [Budovskaya 2005]; potential substrate identification by an evolutionary proteomics approach, overview [Budovskaya 2005]; ATP + Dot6 -> ADP + phosphorylated Dot6 (a protein implicated in telomere function, substrate of Tpk1) [Deminoff 2006]; ATP + [Whi3 cell cycle regulator protein] -> ADP + [Whi3 cell cycle regulator phosphoprotein] (phosphorylation of Ser568) [Mizunuma 2013]
Cofactors in Saccharomyces cerevisiae: cAMP [Fearon 1992, Toda 1987, Vandenbol 1994, Cannon 1987]; ATP [Budovskaya 2005, Deminoff 2006, Van de Velde 2008, Bond 2008, Mizunuma 2013]; cAMP (dependent) [Van de Velde 2008, Bond 2008]
Metals and ions in Saccharomyces cerevisiae: Mg2+ [Budovskaya 2005, Deminoff 2006]; Mg2+ (required) [Mizunuma 2013]
Activators (+) in Saccharomyces cerevisiae: cAMP [Budovskaya 2005]; Ras-2 protein [Van de Velde 2008]; sucrose (direct inducer of cAMP-PKA signaling) [Van de Velde 2008]; Ras stimulates adenylate cyclase leading to increasing cAMP levels and in turn increased activity of protein kinase A [Bond 2008]
Inhibitors (-) in Saccharomyces cerevisiae: GTPase activating proteins negatively regulate Ras in nutrient-poor conditions, downregulation of Ras lowers cAMP levels leading to reduced activity of protein kinase A [Bond 2008]
KM in Saccharomyces cerevisiae: PKA associates with substrates with a relatively low affinity [Deminoff 2006]
Function in Saccharomyces cerevisiae: the phosphomimetic S568D mutation of Whi3 prevents the developmental fate switch to sporulation or invasive growth [Mizunuma 2013]; physiological function (phosphorylation of Whi3 by PKA leads to its decreased interaction with CLN3 G1 cyclin mRNA and is required for the promotion of G1/S progression, phosphorylation state of Ser568 in Whi3 affects G1/S transition by modulating CLN2 transcription. PKA causes a decrease in cell size by downregulating Whi3 function. Implication of PKA-mediated modulation of Whi3 in multiple cellular events) [Mizunuma 2013]; metabolism (enzyme activity decreases invertase levels in cells growing in lactate, and increased them during growth in lactate + 0.1% (w/v) D-glucose) [Gancedo 2015]
Localisation in Saccharomyces cerevisiae: ribosome (54 S subunit of the yeast mitochondrial ribosome) [Fearon 1992]; cytoplasm [Budovskaya 2005]
Variants in Saccharomyces cerevisiae: K336A/H338A (i.e. Tpk1K336A/H338A, site-directed mutagenesis, a catalytically inactive PKA variant, that exhibits a stable binding to the substrate) [Deminoff 2006]; TPK1 overexpression resulted in a severe growth defect [Deminoff 2006]; R324A (i.e. Tpk1R324A, site-directed mutagenesis, a catalytically inactive PKA variant, that exhibits a stable binding to the substrate with increased affinity through a conformational change) [Deminoff 2006]
Subunits in Saccharomyces cerevisiae: three different genes encode the catalytic subunits of the cAMP-dependent protein kinase [Toda 1987]
pH optimum in Saccharomyces cerevisiae: 7.5 (assay at) [Mizunuma 2013]
Temperature optimum in Saccharomyces cerevisiae: 30 °C (assay at) [Budovskaya 2005, Mizunuma 2013]
Cloning in Saccharomyces cerevisiae: expression of HA-tagged PKA-Atg1345-559 fusion protein in Saccharomyces cerevisiae [Budovskaya 2005]; co-overexpression of GST-tagged enzyme with GST-tagged Whi3 protein in Saccharomyces cerevisiae [Mizunuma 2013]
Purification in Saccharomyces cerevisiae: recombinant GST-tagged enzyme and GST-tagged Whi3 protein from Saccharomyces cerevisiae by glutathione affinity chromatography [Mizunuma 2013]
Names used in Saccharomyces cerevisiae: cAMP-dependent protein kinase type 3 [Fearon 1992, Toda 1987, Vandenbol 1994]; cAMP-dependent protein kinase type 1 [Toda 1987, Cannon 1987, Lisziewicz 1987]; cAMP-dependent protein kinase type 2 [Toda 1987, Ohno 1987, Bussey 1997]; PKA [Budovskaya 2005, Deminoff 2006, Bond 2008, Mizunuma 2013, Gancedo 2015]; Tpk1 [Deminoff 2006]; cAMP-PKA [Van de Velde 2008]; cyclic AMP-protein kinase A [Van de Velde 2008]; protein kinase A [Bond 2008]; Ras/cAMP-dependent protein kinase [Mizunuma 2013]

References:
[Bramson 1982] Bramson, H.N.; Thomas, N.; Matsueda, R.; Nelson, N.C.; Taylor, S.S.; Kaiser, E.T. Modification of the catalytic subunit of bovine heart cAMP-dependent protein kinase with affinity labels related to peptide substrates (1982), J. Biol. Chem., 257, 10575-10581.
[Engh 1996] Engh, R.A.; Girod, A.; Kinzel, V.; Huber, R.; Bossemeyer, D. Crystal structures of catalytic subunit of cAMP-dependent protein kinase in complex with isoquinolinesulfonyl protein kinase inhibitors H7, H8, and H89. Structural implications for selectivity (1996), J. Biol. Chem., 271, 26157-26164.
[Prade 1997] Prade, L.; Engh, R.A.; Girod, A.; Kinzel, V.; Huber, R.; Bossemeyer, D. Staurosporine-induced conformational changes of cAMP-dependent protein kinase catalytic subunit explain inhibitory potential (1997), Structure, 5, 1627-1637.
[Shoji 1983] Shoji, S.; Ericsson, L.H.; Walsh, K.A.; Fischer, E.H.; Titani, K. Amino acid sequence of the catalytic subunit of bovine type II adenosine cyclic 3',5'-phosphate dependent protein kinase (1983), Biochemistry, 22, 3702-3709.
[Shoji 1981] Shoji, S.; Parmelee, D.C.; Wade, R.D.; Kumar, S.; Ericsson, L.H.; Walsh, K.A.; Neurath, H.; Long, G.L.; Demaille, J.G.; Fischer, E.H.; Titani, K. Complete amino acid sequence of the catalytic subunit of bovine cardiac muscle cyclic AMP-dependent protein kinase (1981), Proc. Natl. Acad. Sci. USA, 78, 848-851.
[Wiemann 1992] Wiemann, S.; Kinzel, V.; Pyerin, W. Cloning of the C alpha catalytic subunit of the bovine cAMP-dependent protein kinase (1992), Biochim. Biophys. Acta, 1171, 93-96.
[Showers 1986] Showers, M.O.; Maurer, R.A. A cloned bovine cDNA encodes an alternate form of the catalytic subunit of cAMP-dependent protein kinase (1986), J. Biol. Chem., 261, 16288-16291.
[Fearon 1992] Fearon, K.; Mason, T.L. Structure and function of MRP20 and MRP49, the nuclear genes for two proteins of the 54 S subunit of the yeast mitochondrial ribosome (1992), J. Biol. Chem., 267, 5162-5170.
[Toda 1987] Toda, T.; Cameron, S.; Sass, P.; Zoller, M.; Wigler, M. Three different genes in S. cerevisiae encode the catalytic subunits of the cAMP-dependent protein kinase (1987), Cell, 50, 277-287.
[Vandenbol 1994] Vandenbol, M.; Bolle, P.A.; Dion, C.; Portetelle, D.; Hilger, F. Sequencing and analysis of a 20.5 kb DNA segment located on the left arm of yeast chromosome XI (1994), Yeast, 10, S25-33.
[Cannon 1987] Cannon, J.F.; Tatchell, K. Characterization of Saccharomyces cerevisiae genes encoding subunits of cyclic AMP-dependent protein kinase (1987), Mol. Cell. Biol., 7, 2653-2663.
[Lisziewicz 1987] Lisziewicz, J.; Godany, A.; Forster, H.H.; Kuntzel, H. Isolation and nucleotide sequence of a Saccharomyces cerevisiae protein kinase gene suppressing the cell cycle start mutation cdc25 (1987), J. Biol. Chem., 262, 2549-2553.
[Ohno 1987] Ohno, S.; Aoshima, M.; Matsumoto, S.; Yahara, I.; Suzuki, K. A yeast gene coding for a putative protein kinase homologous to cdc25 suppressing protein kinase (1987), FEBS Lett., 222, 279-285.
[Bussey 1997] Bussey, H.; Storms, R.K.; Ahmed, A.; Albermann, K.; et al. The nucleotide sequence of Saccharomyces cerevisiae chromosome XVI (1997), Nature, 387, 103-105.
[Diaz-Enrich 2003] Diaz-Enrich, M.J.; Ibarguren, I.; Hellman, U.; Villamarin, J.A. Characterization of a type I regulatory subunit of cAMP-dependent protein kinase from the bivalve mollusk Mytilus galloprovincialis (2003), Arch. Biochem. Biophys., 416, 119-127.
[Bardales 2004] Bardales, J.R.; Diaz-Enrich, M.J.; Ibarguren, I.; Villamarin, J.A. Isoforms of cAMP-dependent protein kinase in the bivalve mollusk Mytilus galloprovincialis: activation by cyclic nucleotides and effect of temperature (2004), Arch. Biochem. Biophys., 432, 71-78.
[Bain 2003] Bain, J.; McLauchlan, H.; Elliott, M.; Cohen, P. The specificities of protein kinase inhibitors: an update (2003), Biochem. J., 371, 199-204.
[Vigil 2004] Vigil, D.; Blumenthal, D.K.; Brown, S.; Taylor, S.S.; Trewhella, J. Differential effects of substrate on type I and type II PKA holoenzyme dissociation (2004), Biochemistry, 43, 5629-5636.
[Wu 2004] Wu, J.; Jones, J.M.; Nguyen-Huu, X.; Ten Eyck, L.F.; Taylor, S.S. Crystal structures of RIalpha subunit of cyclic adenosine 5'-monophosphate (cAMP)-dependent protein kinase complexed with (Rp)-adenosine 3',5'-cyclic monophosphothioate and (Sp)-adenosine 3',5'-cyclic monophosphothioate, the phosphothioate analogues of cAMP (2004), Biochemistry, 43, 6620-6629.
[Viste 2005] Viste, K.; Kopperud, R.K.; Christensen, A.E.; Doskeland, S.O. Substrate enhances the sensitivity of type I protein kinase a to cAMP (2005), J. Biol. Chem., 280, 13279-13284.
[Horner 2005] Horner, T.J.; Osawa, S.; Schaller, M.D.; Weiss, E.R. Phosphorylation of GRK1 and GRK7 by cAMP-dependent protein kinase attenuates their enzymatic activities (2005), J. Biol. Chem., 280, 28241-28250.
[Tian 2004] Tian, L.; Coghill, L.S.; McClafferty, H.; MacDonald, S.H.; Antoni, F.A.; Ruth, P.; Knaus, H.G.; Shipston, M.J. Distinct stoichiometry of BKCa channel tetramer phosphorylation specifies channel activation and inhibition by cAMP-dependent protein kinase (2004), Proc. Natl. Acad. Sci. USA, 101, 11897-11902.
[Budovskaya 2005] Budovskaya, Y.V.; Stephan, J.S.; Deminoff, S.J.; Herman, P.K. An evolutionary proteomics approach identifies substrates of the cAMP-dependent protein kinase (2005), Proc. Natl. Acad. Sci. USA, 102, 13933-13938.
[Vigil 2006] Vigil, D.; Lin, J.H.; Sotriffer, C.A.; Pennypacker, J.K.; McCammon, J.A.; Taylor, S.S. A simple electrostatic switch important in the activation of type I protein kinase A by cyclic AMP (2006), Protein Sci., 15, 113-121.
[Bejar 2006] Bejar, P.; Villamarin, J.A. Catalytic subunit of cAMP-dependent protein kinase from a catch muscle of the bivalve mollusk Mytilus galloprovincialis: purification, characterization, and phosphorylation of muscle proteins (2006), Arch. Biochem. Biophys., 450, 133-140.
[Zentella de Pina 2007] Zentella de Pina, M.; Vazquez-Meza, H.; Agundis, C.; Pereyra, M.A.; Pardo, J.P.; Villalobos-Molina, R.; Pina, E. Inhibition of cAMP-dependent protein kinase A: a novel cyclo-oxygenase-independent effect of non-steroidal anti-inflammatory drugs in adipocytes (2007), Auton. Autacoid. Pharmacol., 27, 85-92.
[Deminoff 2006] Deminoff, S.J.; Howard, S.C.; Hester, A.; Warner, S.; Herman, P.K. Using substrate-binding variants of the cAMP-dependent protein kinase to identify novel targets and a kinase domain important for substrate interactions in Saccharomyces cerevisiae (2006), Genetics, 173, 1909-1917.
[Abu-Abed 2007] Abu-Abed, M.; Das, R.; Wang, L.; Melacini, G. Definition of an electrostatic relay switch critical for the cAMP-dependent activation of protein kinase A as revealed by the D170A mutant of RIalpha (2007), Proteins, 69, 112-124.
[Komalavilas 2008] Komalavilas, P.; Penn, R.B.; Flynn, C.R.; Thresher, J.; Lopes, L.B.; Furnish, E.J.; Guo, M.; Pallero, M.A.; Murphy-Ullrich, J.E.; Brophy, C.M. The small heat shock-related protein, HSP20, is a cAMP-dependent protein kinase substrate that is involved in airway smooth muscle relaxation (2008), Am. J. Physiol. Lung Cell Mol. Physiol., 294, L69-L78.
[De Rasmo 2008] De Rasmo, D.; Panelli, D.; Sardanelli, A.M.; Papa, S. cAMP-dependent protein kinase regulates the mitochondrial import of the nuclear encoded NDUFS4 subunit of complex I (2008), Cell. Signal., 20, 989-997.
[Van de Velde 2008] Van de Velde, S.; Thevelein, J.M. Cyclic AMP-protein kinase A and Snf1 signaling mechanisms underlie the superior potency of sucrose for induction of filamentation in Saccharomyces cerevisiae (2008), Eukaryot. Cell, 7, 286-293.
[Bardales 2008] Bardales, J.R.; Hellman, U.; Villamarin, J.A. Identification of multiple isoforms of the cAMP-dependent protein kinase catalytic subunit in the bivalve mollusc Mytilus galloprovincialis (2008), FEBS J., 275, 4479-4489.
[de Pina 2008] de Pina, M.Z.; Vazquez-Meza, H.; Pardo, J.P.; Rendon, J.L.; Villalobos-Molina, R.; Riveros-Rosas, H.; Pina, E. Signaling the signal, cyclic AMP-dependent protein kinase inhibition by insulin-formed H2O2 and reactivation by thioredoxin (2008), J. Biol. Chem., 283, 12373-12386.
[Bond 2008] Bond, S.; Forgac, M. The Ras/cAMP/protein kinase A pathway regulates glucose-dependent assembly of the V-ATPase in yeast (2008), J. Biol. Chem., 283, 36513-36521.
[Grueb 2008] Grueb, M.; Bartz-Schmidt, K.U.; Rohrbach, J.M. Adrenergic regulation of cAMP/protein kinase A pathway in corneal epithelium and endothelium (2008), Ophthalmic Res., 40, 322-328.
[Bardales 2011] Bardales, J.R.; Cascallana, J.L.; Villamarin, A. Differential distribution of cAMP-dependent protein kinase isoforms in various tissues of the bivalve mollusc Mytilus galloprovincialis (2011), Acta Histochem., 113, 743-748.
[Shell 2012] Shell, J.R.; Lawrence, D.S. Proteolytic regulation of the mitochondrial cAMP-dependent protein kinase (2012), Biochemistry, 51, 2258-2264.
[Shell 2013] Shell, J.R.; Lawrence, D.S. Probes of the mitochondrial cAMP-dependent protein kinase (2013), Biochim. Biophys. Acta, 1834, 1359-1363.
[Byeon 2010] Byeon, I.J.; Dao, K.K.; Jung, J.; Keen, J.; Leiros, I.; Doskeland, S.O.; Martinez, A.; Gronenborn, A.M. Allosteric communication between cAMP binding sites in the RI subunit of protein kinase A revealed by NMR (2010), J. Biol. Chem., 285, 14062-14070.
[Mizunuma 2013] Mizunuma, M.; Tsubakiyama, R.; Ogawa, T.; Shitamukai, A.; Kobayashi, Y.; Inai, T.; Kume, K.; Hirata, D. Ras/cAMP-dependent protein kinase (PKA) regulates multiple aspects of cellular events by phosphorylating the Whi3 cell cycle regulator in budding yeast (2013), J. Biol. Chem., 288, 10558-10566.
[Gancedo 2015] Gancedo, J.M.; Flores, C.L.; Gancedo, C. The repressor Rgt1 and the cAMP-dependent protein kinases control the expression of the SUC2 gene in Saccharomyces cerevisiae (2015), Biochim. Biophys. Acta, 1850, 1362-1367.